OR5T1 (olfactory receptor, family 5, subfamily T, member 1)
Signalling relations curated in SPIKE. Organism: Homo sapiens.

- Member of: Olfactory receptors-F5 (family)